Organism: Pseudomonas aeruginosa PAO1
General function: response to stimulus, pyoverdine biosynthetic process, metabolic process, pyoverdine biosynthetic process, pyoverdine biosynthetic process, pyoverdine biosynthetic process, pyoverdine biosynthetic process
Specific function: pyridoxal phosphate binding, catalytic activity, transaminase activity

Protein: PvdN (pvdN, PA2394)